Activation of Tumor Protein 53
Key event 1974, AOP-Wiki

Level of organisation: Cellular
Upstream events: Increase, DNA damage
Downstream events: Premature cell differentiation; Apoptosis
Taxa (evidence): Mus musculus (high), Rattus norvegicus (moderate)
Life stages: Pregnancy (high)
Sex: Unspecific (high)

Part of:
- Ionizing radiation-induced DNA damage leads to microcephaly via apoptosis and premature cell differentiation (AOP 441, as key event)

How it works:
TP53 is a key player in protecting the integrity of the genome. TP53 protein is present at low levels in all type of cells but become stabilized and transcriptionally active after exposures to DNA-damaging agents. The increase level of TP53 after exposure to ionizing radiation or other stress is primarily regulated at the post-translational level (Kastan MB, Onyekwere O, Sidransky D, Vogelstein B and Craig RW (1991) Cancer Res. 51: 6304–6311.). In response to DNA double-strand breaks activated ATM mediates phosphorylation at multiple sites on p53 including ser 6, 9, 15, 20, 46 and Thr 18 (Saito S, Goodarzi AA, Higashimoto Y, Noda Y, Lees-Miller SP, Appella E and Anderson CW (2002) J. Biol. Chem. 277: 12491–12494.). The phosphorylated P53 escape proteosomal degradation mediated in non stress situation by MDM2, and thus leads to stabilization of the protein (Jackson MW and Berberich SJ (2000) Mol. Cell. Biol. 20: 1001–1007.)

How it is measured or detected:
Antibody against phosphorylated TP53 are used to detect the activated form of TP53. This is made by immunocytochemistry techniques through Western Blot analysis on protein extract or by immunocytochemistry on tissue sections.

Taxonomic applicability:
Somatic and proliferating cells
All vertebrates.
Consequence of increased and irreparable DNA damages

References:
Kashiwagi, Hiroki, Kazunori Shiraishi, Kenta Sakaguchi, Tomoya Nakahama, and Seiji Kodama. 2018. “Repair Kinetics of DNA Double-Strand Breaks and Incidence of Apoptosis in Mouse Neural Stem/Progenitor Cells and Their Differentiated Neurons Exposed to Ionizing Radiation.” Journal of Radiation Research 59 (3): 261–71. https://doi.org/10.1093/jrr/rrx089.
Limoli, Charles L., Erich Giedzinski, Radoslaw Rola, Shinji Otsuka, Theo D. Palmer, and John R. Fike. 2004. “Radiation Response of Neural Precursor Cells: Linking Cellular Sensitivity to Cell Cycle Checkpoints, Apoptosis and Oxidative Stress.” Radiation Research 161 (1): 17–27. https://doi.org/10.1667/rr3112.
Kastan MB, Onyekwere O, Sidransky D, Vogelstein B and Craig RW (1991) Cancer Res. 51: 6304–6311
Saito S, Goodarzi AA, Higashimoto Y, Noda Y, Lees-Miller SP, Appella E and Anderson CW (2002) J. Biol. Chem. 277: 12491–12494
Jackson MW and Berberich SJ (2000) Mol. Cell. Biol. 20: 1001–1007